Methylglyoxal degradation in Salmonella heidelberg (strain SL476)

Class: Secondary metabolite metabolism

Sub-pathway: (R)-lactate from methylglyoxal
Step 2 of 2: Hydroxyacylglutathione hydrolase, gene gloB (SeHA_C0299), UniProt B4TK83, EC 3.1.2.6
  an S-(2-hydroxyacyl)glutathione + H2O = a 2-hydroxy carboxylate + glutathione + H(+) [RHEA:21864]
  Cofactors: Zn(2+)
  Evidence for the pathway: by sequence model
